Leukotriene B4 degradation: steps and enzymes across species

Class: [Isoform CYP4F3A]: Lipid metabolism. Curated in 1 organisms.

Members:
- Cytochrome P450 4F3 (EC 1.14.14.1, 1.14.14.79, 1.14.14.94), 1 protein: an organic molecule + reduced [NADPH--hemoprotein reductase] + O2 = an alcohol + oxidized [NADPH--hemoprotein reductase] + H2O + H(+); leukotriene B4 + reduced [NADPH--hemoprotein reductase] + O2 = 20-hydroxy-leukotriene B4 + oxidized [NADPH--hemoprotein reductase] + H2O + H(+); 20-hydroxy-leukotriene B4 + reduced [NADPH--hemoprotein reductase] + O2 = 20-oxo-leukotriene B4 + oxidized [NADPH--hemoprotein reductase] + 2 H2O + H(+); 20-oxo-leukotriene B4 + reduced [NADPH--hemoprotein reductase] + O2 = 20-carboxy-leukotriene B4 + oxidized [NADPH--hemoprotein reductase] + H2O + 2 H(+); (5Z,8Z,11Z)-eicosatrienoate + reduced [NADPH--hemoprotein reductase] + O2 = 20-hydroxy-(5Z,8Z,11Z)-eicosatrienoate + oxidized [NADPH--hemoprotein reductase] + H2O + H(+); (5Z,8Z,11Z,14Z)-eicosatetraenoate + reduced [NADPH--hemoprotein reductase] + O2 = 20-hydroxy-(5Z,8Z,11Z,14Z)-eicosatetraenoate + oxidized [NADPH--hemoprotein reductase] + H2O + H(+); (5Z,8Z,11Z,14Z,17Z)-eicosapentaenoate + reduced [NADPH--hemoprotein reductase] + O2 = 19-hydroxy-(5Z,8Z,11Z,14Z,17Z)-eicosapentaenoate + oxidized [NADPH--hemoprotein reductase] + H2O + H(+); (5Z,8Z,11Z,14Z,17Z)-eicosapentaenoate + reduced [NADPH--hemoprotein reductase] + O2 = 20-hydroxy-(5Z,8Z,11Z,14Z,17Z)-eicosapentaenoate + oxidized [NADPH--hemoprotein reductase] + H2O + H(+); (4Z,7Z,10Z,13Z,16Z,19Z)-docosahexaenoate + reduced [NADPH--hemoprotein reductase] + O2 = 21-hydroxy-(4Z,7Z,10Z,13Z,16Z,19Z)-docosahexaenoate + oxidized [NADPH--hemoprotein reductase] + H2O + H(+); (4Z,7Z,10Z,13Z,16Z,19Z)-docosahexaenoate + reduced [NADPH--hemoprotein reductase] + O2 = 22-hydroxy-(4Z,7Z,10Z,13Z,16Z,19Z)-docosahexaenoate + oxidized [NADPH--hemoprotein reductase] + H2O + H(+); 8,9-epoxy-(5Z,11Z,14Z)-eicosatrienoate + reduced [NADPH--hemoprotein reductase] + O2 = 20-hydroxy-8,9-epoxy-(5Z,11Z,14Z)-eicosatrienoate + oxidized [NADPH--hemoprotein reductase] + H2O + H(+); 11,12-epoxy-(5Z,8Z,14Z)-eicosatrienoate + reduced [NADPH--hemoprotein reductase] + O2 = 20-hydroxy-11,12-epoxy-(5Z,8Z,14Z)-eicosatrienoate + oxidized [NADPH--hemoprotein reductase] + H2O + H(+); 14,15-epoxy-(5Z,8Z,11Z)-eicosatrienoate + reduced [NADPH--hemoprotein reductase] + O2 = 20-hydroxy-14,15-epoxy-(5Z,8Z,11Z)-eicosatrienoate + oxidized [NADPH--hemoprotein reductase] + H2O + H(+); 12,13-epoxy-(9Z)-octadecenoate + reduced [NADPH--hemoprotein reductase] + O2 = 18-hydroxy-12,13-epoxy-(9Z)-octadecenoate + oxidized [NADPH--hemoprotein reductase] + H2O + H(+); 9,10-epoxy-(12Z)-octadecenoate + reduced [NADPH--hemoprotein reductase] + O2 = 18-hydroxy-9,10-epoxy-(12Z)-octadecenoate + oxidized [NADPH--hemoprotein reductase] + H2O + H(+); 9,10-epoxyoctadecanoate + reduced [NADPH--hemoprotein reductase] + O2 = 18-hydroxy-9,10-epoxy-octadecanoate + oxidized [NADPH--hemoprotein reductase] + H2O + H(+); (12R)-hydroxy-(9Z)-octadecenoate + reduced [NADPH--hemoprotein reductase] + O2 = (12R),18-dihydroxy-(9Z)-octadecenoate + oxidized [NADPH--hemoprotein reductase] + H2O + H(+); 12-hydroxyoctadecanoate + reduced [NADPH--hemoprotein reductase] + O2 = 12,18-dihydroxyoctadecanoate + oxidized [NADPH--hemoprotein reductase] + H2O + H(+); 5-hydroxy-(6E,8Z,11Z,14Z)-eicosatetraenoate + reduced [NADPH--hemoprotein reductase] + O2 = 5,20-dihydroxy-(6E,8Z,11Z,14Z)-eicosatetraenoate + oxidized [NADPH--hemoprotein reductase] + H2O + H(+); 8-hydroxy-(5Z,9E,11Z,14Z)-eicosatetraenoate + reduced [NADPH--hemoprotein reductase] + O2 = 8,20-dihydroxy-(5Z,9E,11Z,14Z)-eicosatetraenoate + oxidized [NADPH--hemoprotein reductase] + H2O + H(+); 12-hydroxy-(5Z,8Z,10E,14Z)-eicosatetraenoate + reduced [NADPH--hemoprotein reductase] + O2 = 12,20-dihydroxy-(5Z,8Z,10E,14Z)-eicosatetraenoate + oxidized [NADPH--hemoprotein reductase] + H2O + H(+); 5-hydroxy-(6E,8Z,11Z,14Z,17Z)-eicosapentaenoate + reduced [NADPH--hemoprotein reductase] + O2 = 5,20-dihydroxy-(6E,8Z,11Z,14Z,17Z)-eicosapentaenoate + oxidized [NADPH--hemoprotein reductase] + H2O + H(+); lipoxin A4 + reduced [NADPH--hemoprotein reductase] + O2 = 20-hydroxy-lipoxin A4 + oxidized [NADPH--hemoprotein reductase] + H2O + H(+); lipoxin B4 + reduced [NADPH--hemoprotein reductase] + O2 = 20-hydroxy-lipoxin B4 + oxidized [NADPH--hemoprotein reductase] + H2O + H(+); 22-hydroxydocosanoate + reduced [NADPH--hemoprotein reductase] + O2 = 22-oxodocosanoate + oxidized [NADPH--hemoprotein reductase] + 2 H2O + H(+); 22-oxodocosanoate + reduced [NADPH--hemoprotein reductase] + O2 = docosanedioate + oxidized [NADPH--hemoprotein reductase] + H2O + 2 H(+); docosanoate + reduced [NADPH--hemoprotein reductase] + O2 = 22-hydroxydocosanoate + oxidized [NADPH--hemoprotein reductase] + H2O + H(+); tetracosanoate + reduced [NADPH--hemoprotein reductase] + O2 = 24-hydroxytetracosanoate + oxidized [NADPH--hemoprotein reductase] + H2O + H(+); hexacosanoate + reduced [NADPH--hemoprotein reductase] + O2 = 26-hydroxyhexacosanoate + oxidized [NADPH--hemoprotein reductase] + H2O + H(+); 26-hydroxyhexacosanoate + reduced [NADPH--hemoprotein reductase] + O2 = 26-oxohexacosanoate + oxidized [NADPH--hemoprotein reductase] + 2 H2O + H(+); 26-oxohexacosanoate + reduced [NADPH--hemoprotein reductase] + O2 = hexacosanedioate + oxidized [NADPH--hemoprotein reductase] + H2O + 2 H(+); 3-hydroxyoctadecanoate + reduced [NADPH--hemoprotein reductase] + O2 = 3,18-dihydroxyoctadecanoate + oxidized [NADPH--hemoprotein reductase] + H2O + H(+); 3-hydroxyhexadecanoate + reduced [NADPH--hemoprotein reductase] + O2 = 3,16-dihydroxyhexadecanoate + oxidized [NADPH--hemoprotein reductase] + H2O + H(+)
